Trmt1l (MGI:MGI:1916185)
GO-CAM causal activity model. Organism: Mus musculus.

Annotated activities:
- Trmt1l acts causally upstream of or within adult behavior [mutant phenotype: PMID 17198746]
- Trmt1l acts causally upstream of or within adult locomotory behavior [mutant phenotype: PMID 17198746]